Pathway: chorismate biosynthesis
Organism: Arthroderma otae (strain ATCC MYA-4605 / CBS 113480) (Microsporum canis)

Class: Metabolic intermediate biosynthesis

Sub-pathway: chorismate from D-erythrose 4-phosphate and phosphoenolpyruvate
Step 2 of 7: Pentafunctional AROM polypeptide, gene MCYG_04845, UniProt C5FQ73, EC 4.2.3.4, 2.5.1.19, 2.7.1.71, 4.2.1.10, 1.1.1.25
  7-phospho-2-dehydro-3-deoxy-D-arabino-heptonate = 3-dehydroquinate + phosphate [RHEA:21968]
  3-dehydroquinate = 3-dehydroshikimate + H2O [RHEA:21096]
  shikimate + NADP(+) = 3-dehydroshikimate + NADPH + H(+) [RHEA:17737]
  shikimate + ATP = 3-phosphoshikimate + ADP + H(+) [RHEA:13121]
  3-phosphoshikimate + phosphoenolpyruvate = 5-O-(1-carboxyvinyl)-3-phosphoshikimate + phosphate [RHEA:21256]
  Cofactors: Zn(2+)
  Location: Cytoplasm
  Function: The AROM polypeptide catalyzes 5 consecutive enzymatic reactions in prechorismate polyaromatic amino acid biosynthesis.
  Evidence for the pathway: by sequence model
Step 3 of 7: Pentafunctional AROM polypeptide, gene MCYG_04845, UniProt C5FQ73, EC 4.2.3.4, 2.5.1.19, 2.7.1.71, 4.2.1.10, 1.1.1.25
  7-phospho-2-dehydro-3-deoxy-D-arabino-heptonate = 3-dehydroquinate + phosphate [RHEA:21968]
  3-dehydroquinate = 3-dehydroshikimate + H2O [RHEA:21096]
  shikimate + NADP(+) = 3-dehydroshikimate + NADPH + H(+) [RHEA:17737]
  shikimate + ATP = 3-phosphoshikimate + ADP + H(+) [RHEA:13121]
  3-phosphoshikimate + phosphoenolpyruvate = 5-O-(1-carboxyvinyl)-3-phosphoshikimate + phosphate [RHEA:21256]
  Cofactors: Zn(2+)
  Location: Cytoplasm
  Evidence for the pathway: by sequence model
Step 4 of 7: Pentafunctional AROM polypeptide, gene MCYG_04845, UniProt C5FQ73, EC 4.2.3.4, 2.5.1.19, 2.7.1.71, 4.2.1.10, 1.1.1.25
  7-phospho-2-dehydro-3-deoxy-D-arabino-heptonate = 3-dehydroquinate + phosphate [RHEA:21968]
  3-dehydroquinate = 3-dehydroshikimate + H2O [RHEA:21096]
  shikimate + NADP(+) = 3-dehydroshikimate + NADPH + H(+) [RHEA:17737]
  shikimate + ATP = 3-phosphoshikimate + ADP + H(+) [RHEA:13121]
  3-phosphoshikimate + phosphoenolpyruvate = 5-O-(1-carboxyvinyl)-3-phosphoshikimate + phosphate [RHEA:21256]
  Cofactors: Zn(2+)
  Location: Cytoplasm
  Evidence for the pathway: by sequence model
Step 5 of 7: Pentafunctional AROM polypeptide, gene MCYG_04845, UniProt C5FQ73, EC 4.2.3.4, 2.5.1.19, 2.7.1.71, 4.2.1.10, 1.1.1.25
  7-phospho-2-dehydro-3-deoxy-D-arabino-heptonate = 3-dehydroquinate + phosphate [RHEA:21968]
  3-dehydroquinate = 3-dehydroshikimate + H2O [RHEA:21096]
  shikimate + NADP(+) = 3-dehydroshikimate + NADPH + H(+) [RHEA:17737]
  shikimate + ATP = 3-phosphoshikimate + ADP + H(+) [RHEA:13121]
  3-phosphoshikimate + phosphoenolpyruvate = 5-O-(1-carboxyvinyl)-3-phosphoshikimate + phosphate [RHEA:21256]
  Cofactors: Zn(2+)
  Location: Cytoplasm
  Evidence for the pathway: by sequence model
Step 6 of 7: Pentafunctional AROM polypeptide, gene MCYG_04845, UniProt C5FQ73, EC 4.2.3.4, 2.5.1.19, 2.7.1.71, 4.2.1.10, 1.1.1.25
  7-phospho-2-dehydro-3-deoxy-D-arabino-heptonate = 3-dehydroquinate + phosphate [RHEA:21968]
  3-dehydroquinate = 3-dehydroshikimate + H2O [RHEA:21096]
  shikimate + NADP(+) = 3-dehydroshikimate + NADPH + H(+) [RHEA:17737]
  shikimate + ATP = 3-phosphoshikimate + ADP + H(+) [RHEA:13121]
  3-phosphoshikimate + phosphoenolpyruvate = 5-O-(1-carboxyvinyl)-3-phosphoshikimate + phosphate [RHEA:21256]
  Cofactors: Zn(2+)
  Location: Cytoplasm
  Evidence for the pathway: by sequence model
